Module M24: ethanol oxidation
Pseudomonas aeruginosa PAO1, Abasy Atlas

Enriched processes: ethanol oxidation (GO:0006069, q = 4.0e-03); glycerol metabolic process (GO:0006071, q = 1.0e-05); pyrroloquinoline quinone biosynthetic process (GO:0018189, q = 6.5e-08)
Method: natural decomposition of the regulatory network into locally independent modules

Genes:
- PA5295
- agmR: response regulator ErbR
- eraR: response regulator EraR
- eraS: sensor kinase EraS
- exaA: quinoprotein ethanol dehydrogenase
- exaB: cytochrome C550
- exaC: NAD+ dependent aldehyde dehydrogenase ExaC
- gbuA: guanidinobutyrase
- gbuR: protein GbuR
- glpD: glycerol-3-phosphate dehydrogenase
- glpF: glycerol uptake facilitator protein
- glpR: glycerol-3-phosphate regulon repressor
- glpT: sn-glycerol-3-phosphate transporter
- pelA: PelA protein
- pelB: protein PelB
- pqqA: coenzyme PQQ synthesis protein PqqA
- pqqB: pyrroloquinoline quinone biosynthesis protein PqqB
- pqqC: pyrroloquinoline quinone biosynthesis protein PqqC
- pqqD: pyrroloquinoline quinone biosynthesis protein PqqD
- pqqE: pyrroloquinoline quinone biosynthesis protein PqqE
- pqqH: PqqH protein
- pslA: protein PslA
- pslO
